Type: protein
Organism: Homo sapiens

Targets:
1. [this protein] up-regulates Differentiation (phenotype) (indirect). PMID 27639498
2. [this protein] is a component of DNMT1/[this protein] (complex). PMID 12145218
3. [this protein] represses the expression of CCND1 by transcriptional regulation (indirect). PMID 19786833
4. [this protein] represses the expression of CDKN2A by transcriptional regulation (indirect). PMID 26350239
5. [this protein] represses the expression of CDKN2B by transcriptional regulation (indirect). PMID 26350239
6. [this protein] represses the expression of CDKN2C by transcriptional regulation (indirect). PMID 26350239
7. [this protein] represses the expression of CDKN2D by transcriptional regulation (indirect). PMID 26350239
8. [this protein] represses the expression of DPP6 by transcriptional regulation. PMID 23409053
9. [this protein] represses the expression of FGF21 by transcriptional regulation (indirect). PMID 29091029
10. [this protein] represses the expression of HOXA9 by transcriptional regulation (indirect). PMID 24280869
11. [this protein] represses the expression of MEIS1 by transcriptional regulation (indirect). PMID 28288143
12. [this protein] represses the expression of TIMP2 by transcriptional regulation (indirect). PMID 19786833

Regulator: DNMT3A
Identifier: Q9Y6K1
Protein name: DNA (cytosine-5)-methyltransferase 3A